(S)-allantoin degradation: steps and enzymes across species

Class: Nitrogen metabolism. Curated in 115 organisms.

Members:
- Ureidoglycolate lyase (EC 4.3.2.3), 77 proteins: (S)-ureidoglycolate = urea + glyoxylate
- Carbamate kinase (EC 2.7.2.2), 3 proteins: hydrogencarbonate + NH4(+) + ATP = carbamoyl phosphate + ADP + H2O + H(+); carbamate + ATP = carbamoyl phosphate + ADP; hydrogencarbonate + NH4(+) = carbamate + H2O + H(+)
- Oxamate carbamoyltransferase subunit AllH (EC 2.1.3.5), 2 proteins: oxamate + carbamoyl phosphate = N-carbamoyl-2-oxoglycine + phosphate
- Allantoate amidohydrolase (EC 3.5.3.9), 2 proteins: allantoate + H2O + 2 H(+) = (S)-2-ureidoglycine + NH4(+) + CO2
- Ureidoglycolate lyase 1 (EC 4.3.2.3), 1 protein: (S)-ureidoglycolate = urea + glyoxylate
- Ureidoglycolate lyase 2 (EC 4.3.2.3), 1 protein: (S)-ureidoglycolate = urea + glyoxylate
- Putative ureidoglycolate lyase (EC 4.3.2.3), 1 protein: (S)-ureidoglycolate = urea + glyoxylate
- Oxamate carbamoyltransferase subunit AllF (EC 2.1.3.5), 1 protein: oxamate + carbamoyl phosphate = N-carbamoyl-2-oxoglycine + phosphate
- Oxamate carbamoyltransferase subunit AllG (EC 2.1.3.5), 1 protein: oxamate + carbamoyl phosphate = N-carbamoyl-2-oxoglycine + phosphate
- (S)-ureidoglycine--glyoxylate transaminase (EC 2.6.1.112), 1 protein: (S)-2-ureidoglycine + glyoxylate = N-carbamoyl-2-oxoglycine + glycine

Sub-pathway: allantoate from (S)-allantoin
Step 1 of 1:
- Allantoinase (EC 3.5.2.5), 46 proteins: (S)-allantoin + H2O = allantoate + H(+)
- Probable allantoinase 1 (EC 3.5.2.5), 1 protein: (S)-allantoin + H2O = allantoate + H(+)
- Probable allantoinase 2 (EC 3.5.2.5), 1 protein: (S)-allantoin + H2O = allantoate + H(+)
- Allantoinase, mitochondrial (EC 3.5.2.5), 1 protein: (S)-allantoin + H2O = allantoate + H(+)
- Probable allantoinase (EC 3.5.2.5), 1 protein: (S)-allantoin + H2O = allantoate + H(+)

Sub-pathway: (S)-ureidoglycolate from allantoate (aminidohydrolase route)
Step 1 of 1:
- Probable allantoicase (EC 3.5.3.4), 26 proteins: allantoate + H2O = (S)-ureidoglycolate + urea
- Allantoicase (EC 3.5.3.4), 7 proteins: allantoate + H2O = (S)-ureidoglycolate + urea
- Probable allantoicase 1 (EC 3.5.3.4), 2 proteins: allantoate + H2O = (S)-ureidoglycolate + urea
- Probable allantoicase 2 (EC 3.5.3.4), 2 proteins: allantoate + H2O = (S)-ureidoglycolate + urea

Sub-pathway: glyoxylate from (S)-ureidoglycolate
Step 1 of 1:
- Ureidoglycolate hydrolase (EC 3.5.1.116), 2 proteins: (S)-ureidoglycolate + H2O + 2 H(+) = glyoxylate + 2 NH4(+) + CO2

Sub-pathway: oxalurate from (S)-ureidoglycolate
Step 1 of 1:
- Ureidoglycolate dehydrogenase (NAD(+)) (EC 1.1.1.350), 2 proteins: (S)-ureidoglycolate + NAD(+) = N-carbamoyl-2-oxoglycine + NADH + H(+)
